Regulon: Spro_2017 regulon
Species: Serratia proteamaculans 568
Database: RegPrecise 3
Regulator family: GntR/MocR
Regulator locus tag: Spro_2017
Regulog: Spro_2017 - Enterobacteriales
Regulator type: Transcription factor
Size: 2 genes in 1 operons
Method: comparative genomics reconstruction; positions are relative to the first gene's start codon

Regulated operons:
- Spro_2018-Spro_2019. Site: AATTGGTCTG-(12)-AATTGGTCTG at -105 (score 11). Genes: Spro_2018: GCN5-related N-acetyltransferase; Spro_2019: GCN5-related N-acetyltransferase.
